Organism: Pseudomonas aeruginosa PAO1
Location: Cytoplasmic
General function: proteolysis, pyoverdine biosynthetic process, pyoverdine biosynthetic process
Specific function: dipeptidase activity, dipeptidase activity, dipeptidase activity

Gene Ontology
Function: dipeptidase activity; dipeptidase activity; dipeptidase activity
Process: proteolysis; pyoverdine biosynthetic process; pyoverdine biosynthetic process

Protein: putative dipeptidase probable dipeptidase precursor (PA2393)